Pathway figure: Predicted metabolic pathway of methanol metabolism in strain La 6 based on genome sequence analysis
Paper: Comparative Genomics and Mutational Analysis Reveals a Novel XoxF-Utilizing Methylotroph in the Roseobacter Group Isolated From the Marine Environment. Alexandra M. Howat, et al. Front Microbiol. 2018;9:766. PMC5934484, FIGURE 3

Caption: Predicted metabolic pathway of methanol metabolism in strain La 6 based on genome sequence analysis. Enzymes are shown in red whilst compounds and names of pathways are in black. Solid arrows indicate enzymatic reactions, dashed arrows indicate reactions are non-enzymatic or unknown. Reactions within the blue/green box are part of the dissimilatory/assimilatory pathway. XoxF, methanol dehydrogenase; GSH-FDH, glutathione-dependent formaldehyde dehydrogenase; FGH, S-formylglutathione hydrolase; FDH, formate dehydrogenase; PurU, 10-formyl-H4F hydrolase; FtfL, formyl-H4F ligase; FolD, bifunctional methylene-H4F dehydrogenase- methenyl-H4F cyclohydrolase; Fch, methenyl-H4F cyclohydrolase; MetF, methyl-H4F reductase; EMC, ethylmalonyl-CoA; PHB, polyhydroxybutyrate.
